# CBX3
Type: protein
Organism: Homo sapiens
Identifier: Q13185
Protein name: Chromobox protein homolog 3

Targets:
CBX3 up-regulates the activity of H3-3A by binding; target modified by methylation:Lys10. PMID 19111658
CBX3 up-regulates the activity of H3-4 by binding; target modified by methylation:Lys10. PMID 19111658
CBX3 up-regulates the activity of H3C1 by binding; target modified by methylation:Lys10. PMID 19111658
CBX3 up-regulates the activity of Histone H3 (protein family) by binding. PMID 19111658
CBX3 up-regulates the activity of NIPBL by binding. PMID 28167679
CBX3 is a component of ChAHP (complex). PMID 29795351